MNXR173995: 2-haloalkanoid acid halidohydrolase

Reaction: Halides (MNXM526184) + R-2-Hydroxyacids (MNXM681039) = S-2-Haloacids (MNXM681241) + H2O (WATER)
Not balanced or not checked.
Compounds:
- Halides (MNXM526184; seedM:cpd27226)
- R-2-Hydroxyacids (MNXM681039; seedM:cpd28020), C2H2O3*, charge -1, SMILES [*][C@@H](O)C(=O)[O-]
- S-2-Haloacids (MNXM681241; seedM:cpd28123), C2H2O2*2, charge 0, SMILES [*]C([*])C(=O)O
- H2O (WATER; mnx:WATER), H2O, charge 0, SMILES [H]O[H]
EC numbers: 3.8.1.10 (2-haloacid dehalogenase (configuration-inverting))

The same reaction in each source database:
- ModelSEED rxn17387 (2-haloalkanoid acid halidohydrolase; (R,S)-2-haloacid dehalogenase (configuration-inverting); (S)-2-haloacid dehalogenase (configuration-inverting); 2-haloacid dehalogenase (configuration-inverting); 2-haloalkanoic acid dehalogenase; 3.8.1.10-RXN.c; DL-2-haloacid dehalogenase; DL-2-haloacid dehalogenase (inversion of configuration); DL-2-haloacid halidohydrolase (inversion of configuration); DL-DEXi): H2O + S-2-Haloacids = Halides + R-2-Hydroxyacids
